Tricarboxylic acid cycle in Brevibacillus brevis (strain 47 / JCM 6285 / NBRC 100599)

Class: Carbohydrate metabolism

Sub-pathway: oxaloacetate from (S)-malate (quinone route)
Step 1 of 1: Probable malate:quinone oxidoreductase, gene mqo (BBR47_58450), UniProt C0Z9W8, EC 1.1.5.4
  (S)-malate + a quinone = a quinol + oxaloacetate [RHEA:46012]
  Cofactors: FAD
  Evidence for the pathway: by sequence model

Sub-pathway: succinate from succinyl-CoA (ligase route)
Step 1 of 1: Succinate--CoA ligase [ADP-forming] subunit beta, gene sucC (BBR47_34950), UniProt C0ZFB3, EC 6.2.1.5
  succinyl-CoA + ADP + phosphate => succinate + ATP + CoA [RHEA:17661]
  succinyl-CoA + GDP + phosphate => GTP + succinate + CoA [RHEA:22120]
  Cofactors: Mg(2+)
  Function: Succinyl-CoA synthetase functions in the citric acid cycle (TCA), coupling the hydrolysis of succinyl-CoA to the synthesis of either ATP or GTP and thus represents the only step of substrate-level phosphorylation in the TCA. The beta subunit provides nucleotide specificity of the enzyme and binds the substrate succinate, while the binding sites for coenzyme A and phosphate are found in the alpha subunit.
  Evidence for the pathway: by sequence model
